Curated chemical-gene interactions, Comparative Toxicogenomics Database (part 2 of 2)
Organism: Mus musculus

- lonidamine inhibits the reaction [[myelin oligodendrocyte glycoprotein (35-55) co-treated with the compound co-treated with Pertussis Toxin co-treated with betadex] inhibits the reaction [PYCARD protein binds to PYCARD protein]] (PMID 36577999)
- [myelin oligodendrocyte glycoprotein (35-55) co-treated with the compound co-treated with Pertussis Toxin co-treated with betadex] inhibits the reaction [PYCARD protein binds to PYCARD protein] (PMID 36577999)
- [Urethane co-treated with the compound] results in increased expression of REL mRNA (PMID 12400877)
- [TG protein co-treated with incomplete Freund's adjuvant co-treated with the compound] results in increased expression of SLC6A4 mRNA (PMID 30373627)
- [TG protein co-treated with incomplete Freund's adjuvant co-treated with the compound] results in increased expression of TNF mRNA (PMID 30373627)
- the compound inhibits the reaction [Urethane results in decreased expression of TGFB1 mRNA] (PMID 12810352)
- the compound inhibits the reaction [Urethane results in decreased expression of TGFB2 mRNA] (PMID 12810352)
- the compound inhibits the reaction [Urethane results in decreased expression of TGFB3 mRNA] (PMID 12810352)
- [Urethane co-treated with the compound] results in decreased expression of TGFB3 mRNA (PMID 12400877)
- the compound inhibits the reaction [Methylnitrosourea results in increased expression of THPO protein] (PMID 16822543)
- [Urethane co-treated with the compound] results in increased expression of TIMP2 mRNA (PMID 12400877)
- Diclofenac inhibits the reaction [the compound results in increased expression of TNF protein] (PMID 31926916)
- the compound inhibits the reaction [Methylnitrosourea results in increased expression of TNF protein] (PMID 16822543)
- m-trifluoromethyl-diphenyl diselenide inhibits the reaction [the compound results in increased expression of TNF protein] (PMID 31926916)
- the compound promotes the reaction [Urethane results in decreased expression of TRP53 mRNA] (PMID 12810352)
- TRPV1 results in increased susceptibility to [Linoleic Acid co-treated with the compound] (PMID 23006841)
- [nickel chloride co-treated with the compound] results in increased expression of TSLP mRNA (PMID 24670797)
- [nickel chloride co-treated with the compound] results in increased expression of TSLP protein (PMID 24670797)
- the compound inhibits the reaction [Methylnitrosourea results in increased expression of VEGFA protein] (PMID 16822543)

Effects on cell and tissue processes:
- TRPV1 promotes the reaction [[Linoleic Acid co-treated with the compound] results in increased behavioral response to chemical pain] (PMID 23006841)
- 1-(2,3-dichlorobenzoyl)-5-methoxy-2-methyl-(2-(mopholin-4-yl)ethyl)-1H-indole inhibits the reaction [the compound results in increased behavioral response to pain], in Foot (PMID 28592614)
- CNR1 protein affects the reaction [1-(2,3-dichlorobenzoyl)-5-methoxy-2-methyl-(2-(mopholin-4-yl)ethyl)-1H-indole inhibits the reaction [the compound results in increased behavioral response to pain]], in Foot (PMID 28592614)
- Diclofenac inhibits the reaction [the compound results in increased behavioral response to pain], in Hindlimb, Foot (PMID 31926916)
- Etodolac inhibits the reaction [the compound results in increased behavioral response to pain], in Spinal Cord (PMID 18262365)
- the compound results in increased behavioral response to pain, in Spinal Cord (PMID 18262365)
- the compound results in increased behavioral response to pain, in Hindlimb, Foot (PMID 31926916)
- the compound results in increased behavioral response to pain, in Foot (PMID 28592614)
- [the compound results in increased response to mechanical stimulus] which results in increased behavioral response to pain, in Foot (PMID 31400342)
- m-trifluoromethyl-diphenyl diselenide inhibits the reaction [the compound results in increased behavioral response to pain], in Hindlimb, Foot (PMID 31926916)
- Organoselenium Compounds inhibits the reaction [[the compound results in increased response to mechanical stimulus] which results in increased behavioral response to pain], in Foot (PMID 31400342)
- Rimonabant inhibits the reaction [1-(2,3-dichlorobenzoyl)-5-methoxy-2-methyl-(2-(mopholin-4-yl)ethyl)-1H-indole inhibits the reaction [the compound results in increased behavioral response to pain]], in Foot (PMID 28592614)
- [[Trichloroethylene co-treated with the compound] results in increased positive regulation of hypersensitivity] which results in increased cell activation involved in immune response, in Liver, Kupffer Cells (PMID 30685357)
- the compound results in decreased cell redox homeostasis, in Foot (PMID 31400342)
- [IL17A protein co-treated with the compound] results in increased cellular response to DNA damage stimulus, in Synoviocytes, Cells, Cultured (PMID 32044269)
- [myelin oligodendrocyte glycoprotein (35-55) co-treated with Pertussis Toxin co-treated with the compound] results in decreased central nervous system myelination, in Spinal Cord (PMID 38823456)
- Quercetin inhibits the reaction [[myelin oligodendrocyte glycoprotein (35-55) co-treated with Pertussis Toxin co-treated with the compound] results in decreased central nervous system myelination], in Spinal Cord (PMID 38823456)
- lonidamine inhibits the reaction [[myelin oligodendrocyte glycoprotein (35-55) co-treated with the compound co-treated with Pertussis Toxin co-treated with betadex] results in increased leukocyte migration involved in immune response], in Spinal Cord (PMID 36577999)
- lonidamine inhibits the reaction [[myelin oligodendrocyte glycoprotein (35-55) co-treated with the compound co-treated with Pertussis Toxin co-treated with betadex] results in increased leukocyte migration involved in immune response], in Brain (PMID 36577999)
- [myelin oligodendrocyte glycoprotein (35-55) co-treated with the compound co-treated with Pertussis Toxin co-treated with betadex] results in increased leukocyte migration involved in immune response, in Spinal Cord (PMID 36577999)
- [myelin oligodendrocyte glycoprotein (35-55) co-treated with the compound co-treated with Pertussis Toxin co-treated with betadex] results in increased leukocyte migration involved in immune response, in Brain (PMID 36577999)
- [incomplete Freund's adjuvant co-treated with the compound co-treated with nickel chloride] results in increased leukocyte migration involved in inflammatory response, in Ear (PMID 21544193)
- lonidamine inhibits the reaction [[myelin oligodendrocyte glycoprotein (35-55) co-treated with the compound co-treated with Pertussis Toxin co-treated with betadex] results in increased leukocyte migration involved in inflammatory response], in Spinal Cord (PMID 36577999)
- [myelin oligodendrocyte glycoprotein (35-55) co-treated with the compound co-treated with Pertussis Toxin co-treated with betadex] results in increased leukocyte migration involved in inflammatory response, in Spinal Cord (PMID 36577999)
- [nickel chloride co-treated with the compound] results in increased leukocyte migration involved in inflammatory response, in Ear (PMID 24670797)
- the compound results in increased lipid metabolic process, in Ganglia, Spinal, Neurons (PMID 25271163)
- TRPA1 protein affects the reaction [the compound results in increased lipid metabolic process], in Ganglia, Spinal, Neurons (PMID 25271163)
- [incomplete Freund's adjuvant co-treated with the compound co-treated with nickel chloride] results in increased mast cell degranulation, in Ear (PMID 21544193)
- lonidamine inhibits the reaction [[myelin oligodendrocyte glycoprotein (35-55) co-treated with the compound co-treated with Pertussis Toxin co-treated with betadex] results in decreased myelination], in Spinal Cord, Neurons (PMID 36577999)
- [myelin oligodendrocyte glycoprotein (35-55) co-treated with the compound co-treated with Pertussis Toxin co-treated with betadex] results in decreased myelination, in Spinal Cord, Neurons (PMID 36577999)
- [MBP protein co-treated with the compound] results in increased negative regulation of blood-brain barrier permeability, in Spinal Cord (PMID 15159442)
- N-(oxo-5,6-dihydrophenanthridin-2-yl)-N,N-dimethylacetamide hydrochloride inhibits the reaction [[MBP protein co-treated with the compound] results in increased negative regulation of blood-brain barrier permeability], in Spinal Cord (PMID 15159442)
- the compound results in increased positive regulation of cellular extravasation, in Foot (PMID 31400342)
- Organoselenium Compounds inhibits the reaction [the compound results in increased positive regulation of cellular extravasation], in Foot (PMID 31400342)
- icatibant inhibits the reaction [[[Trichloroethylene co-treated with the compound] results in increased positive regulation of hypersensitivity] which results in increased expression of IL1B mRNA], in Liver, Kupffer Cells, Cells, Cultured (PMID 30685357)
- icatibant inhibits the reaction [[[Trichloroethylene co-treated with the compound] results in increased positive regulation of hypersensitivity] which results in increased expression of IL1B protein], in Liver (PMID 30685357)
- icatibant inhibits the reaction [[[Trichloroethylene co-treated with the compound] results in increased positive regulation of hypersensitivity] which results in increased expression of IL6 mRNA], in Liver, Kupffer Cells, Cells, Cultured (PMID 30685357)
- icatibant inhibits the reaction [[[Trichloroethylene co-treated with the compound] results in increased positive regulation of hypersensitivity] which results in increased expression of IL6 protein], in Liver (PMID 30685357)
- icatibant inhibits the reaction [[[Trichloroethylene co-treated with the compound] results in increased positive regulation of hypersensitivity] which results in increased expression of TNF mRNA], in Liver, Kupffer Cells, Cells, Cultured (PMID 30685357)
- icatibant inhibits the reaction [[[Trichloroethylene co-treated with the compound] results in increased positive regulation of hypersensitivity] which results in increased expression of TNF protein], in Liver (PMID 30685357)
- icatibant inhibits the reaction [[[Trichloroethylene co-treated with the compound] results in increased positive regulation of hypersensitivity] which results in increased phosphorylation of MAPK1 protein], in Liver (PMID 30685357)
- icatibant inhibits the reaction [[[Trichloroethylene co-treated with the compound] results in increased positive regulation of hypersensitivity] which results in increased phosphorylation of MAPK1 protein], in Liver, Kupffer Cells, Cells, Cultured (PMID 30685357)
- icatibant inhibits the reaction [[[Trichloroethylene co-treated with the compound] results in increased positive regulation of hypersensitivity] which results in increased phosphorylation of MAPK3 protein], in Liver (PMID 30685357)
- icatibant inhibits the reaction [[[Trichloroethylene co-treated with the compound] results in increased positive regulation of hypersensitivity] which results in increased phosphorylation of MAPK3 protein], in Liver, Kupffer Cells, Cells, Cultured (PMID 30685357)
- icatibant inhibits the reaction [[[Trichloroethylene co-treated with the compound] results in increased positive regulation of hypersensitivity] which results in increased phosphorylation of MAPK8 protein], in Liver (PMID 30685357)
- icatibant inhibits the reaction [[[Trichloroethylene co-treated with the compound] results in increased positive regulation of hypersensitivity] which results in increased phosphorylation of MAPK8 protein], in Liver, Kupffer Cells, Cells, Cultured (PMID 30685357)
- icatibant inhibits the reaction [[[Trichloroethylene co-treated with the compound] results in increased positive regulation of hypersensitivity] which results in increased phosphorylation of MAPK9 protein], in Liver (PMID 30685357)
- icatibant inhibits the reaction [[[Trichloroethylene co-treated with the compound] results in increased positive regulation of hypersensitivity] which results in increased phosphorylation of MAPK9 protein], in Liver, Kupffer Cells, Cells, Cultured (PMID 30685357)
- icatibant inhibits the reaction [[[Trichloroethylene co-treated with the compound] results in increased positive regulation of hypersensitivity] which results in increased phosphorylation of STAT3 protein], in Liver (PMID 30685357)
- icatibant inhibits the reaction [[[Trichloroethylene co-treated with the compound] results in increased positive regulation of hypersensitivity] which results in increased positive regulation of p38MAPK cascade], in Liver, Kupffer Cells, Cells, Cultured (PMID 30685357)
- [Trichloroethylene co-treated with the compound co-treated with icatibant] results in increased positive regulation of hypersensitivity, in Skin (PMID 30685357)
- [[Trichloroethylene co-treated with the compound co-treated with icatibant] results in increased positive regulation of hypersensitivity] which results in increased expression of BDKRB2 protein, in Skin (PMID 30685357)
- [[Trichloroethylene co-treated with the compound co-treated with icatibant] results in increased positive regulation of hypersensitivity] which results in increased expression of IL1B mRNA, in Liver, Kupffer Cells, Cells, Cultured (PMID 30685357)
- [[Trichloroethylene co-treated with the compound co-treated with icatibant] results in increased positive regulation of hypersensitivity] which results in increased expression of IL6 mRNA, in Liver, Kupffer Cells, Cells, Cultured (PMID 30685357)
- [[Trichloroethylene co-treated with the compound co-treated with icatibant] results in increased positive regulation of hypersensitivity] which results in increased secretion of KNG1 protein modified form, in Skin (PMID 30685357)
- [Trichloroethylene co-treated with the compound] results in increased positive regulation of hypersensitivity, in Skin (PMID 30685357)
- [[Trichloroethylene co-treated with the compound] results in increased positive regulation of hypersensitivity] which results in increased expression of BDKRB2 protein, in Liver (PMID 30685357)
- [[Trichloroethylene co-treated with the compound] results in increased positive regulation of hypersensitivity] which results in increased expression of IL1B mRNA, in Liver, Kupffer Cells, Cells, Cultured (PMID 30685357)
- [[Trichloroethylene co-treated with the compound] results in increased positive regulation of hypersensitivity] which results in increased expression of IL1B protein, in Liver (PMID 30685357)
- [[Trichloroethylene co-treated with the compound] results in increased positive regulation of hypersensitivity] which results in increased expression of IL6 mRNA, in Liver, Kupffer Cells, Cells, Cultured (PMID 30685357)
- [[Trichloroethylene co-treated with the compound] results in increased positive regulation of hypersensitivity] which results in increased expression of IL6 protein, in Liver (PMID 30685357)
- [[Trichloroethylene co-treated with the compound] results in increased positive regulation of hypersensitivity] which results in increased expression of TNF mRNA, in Liver, Kupffer Cells, Cells, Cultured (PMID 30685357)
- [[Trichloroethylene co-treated with the compound] results in increased positive regulation of hypersensitivity] which results in increased expression of TNF protein, in Liver (PMID 30685357)
- [[Trichloroethylene co-treated with the compound] results in increased positive regulation of hypersensitivity] which results in increased phosphorylation of MAPK1 protein, in Liver (PMID 30685357)
- [[Trichloroethylene co-treated with the compound] results in increased positive regulation of hypersensitivity] which results in increased phosphorylation of MAPK1 protein, in Liver, Kupffer Cells, Cells, Cultured (PMID 30685357)
- [[Trichloroethylene co-treated with the compound] results in increased positive regulation of hypersensitivity] which results in increased phosphorylation of MAPK3 protein, in Liver (PMID 30685357)
- [[Trichloroethylene co-treated with the compound] results in increased positive regulation of hypersensitivity] which results in increased phosphorylation of MAPK3 protein, in Liver, Kupffer Cells, Cells, Cultured (PMID 30685357)
- [[Trichloroethylene co-treated with the compound] results in increased positive regulation of hypersensitivity] which results in increased phosphorylation of MAPK8 protein, in Liver (PMID 30685357)
- [[Trichloroethylene co-treated with the compound] results in increased positive regulation of hypersensitivity] which results in increased phosphorylation of MAPK8 protein, in Liver, Kupffer Cells (PMID 30685357)
- [[Trichloroethylene co-treated with the compound] results in increased positive regulation of hypersensitivity] which results in increased phosphorylation of MAPK9 protein, in Liver (PMID 30685357)
- [[Trichloroethylene co-treated with the compound] results in increased positive regulation of hypersensitivity] which results in increased phosphorylation of MAPK9 protein, in Liver, Kupffer Cells, Cells, Cultured (PMID 30685357)
- [[Trichloroethylene co-treated with the compound] results in increased positive regulation of hypersensitivity] which results in increased phosphorylation of STAT3 protein, in Liver (PMID 30685357)
- [[Trichloroethylene co-treated with the compound] results in increased positive regulation of hypersensitivity] which results in increased positive regulation of p38MAPK cascade, in Liver, Kupffer Cells, Cells, Cultured (PMID 30685357)
- [[Trichloroethylene co-treated with the compound] results in increased positive regulation of hypersensitivity] which results in increased secretion of KNG1 protein modified form, in Liver, Kupffer Cells, Cells, Cultured (PMID 30685357)
- [myelin oligodendrocyte glycoprotein (35-55) co-treated with Pertussis Toxin co-treated with the compound] results in increased positive regulation of inflammatory response, in Spinal Cord (PMID 38823456)
- Quercetin inhibits the reaction [[myelin oligodendrocyte glycoprotein (35-55) co-treated with Pertussis Toxin co-treated with the compound] results in increased positive regulation of inflammatory response], in Spinal Cord (PMID 38823456)
- Diclofenac inhibits the reaction [the compound results in increased positive regulation of mechanosensory behavior], in Hindlimb, Foot (PMID 31926916)
- the compound results in increased positive regulation of mechanosensory behavior, in Hindlimb, Foot (PMID 31926916)
- m-trifluoromethyl-diphenyl diselenide inhibits the reaction [the compound results in increased positive regulation of mechanosensory behavior], in Hindlimb, Foot (PMID 31926916)
- [MOG protein co-treated with the compound] results in increased positive regulation of microglial cell activation, in Central Nervous System (PMID 30661753)
- [MBP protein co-treated with the compound] results in increased positive regulation of microglial cell migration, in Spinal Cord (PMID 15159442)
- N-(oxo-5,6-dihydrophenanthridin-2-yl)-N,N-dimethylacetamide hydrochloride inhibits the reaction [[MBP protein co-treated with the compound] results in increased positive regulation of microglial cell migration], in Spinal Cord (PMID 15159442)
- [MOG protein co-treated with the compound] results in increased positive regulation of monocyte chemotaxis, in Central Nervous System (PMID 30661753)
- XBP1 gene mutant form inhibits the reaction [[MOG protein co-treated with the compound] results in increased positive regulation of monocyte chemotaxis], in Central Nervous System (PMID 30661753)
- [myelin oligodendrocyte glycoprotein (35-55) co-treated with Pertussis Toxin co-treated with the compound] results in increased positive regulation of monocyte extravasation, in Central Nervous System, Monocytes (PMID 38823456)
- Quercetin inhibits the reaction [[myelin oligodendrocyte glycoprotein (35-55) co-treated with Pertussis Toxin co-treated with the compound] results in increased positive regulation of monocyte extravasation], in Central Nervous System, Monocytes (PMID 38823456)
- [MBP protein co-treated with the compound] results in increased positive regulation of T cell extravasation, in Spinal Cord (PMID 15159442)
- N-(oxo-5,6-dihydrophenanthridin-2-yl)-N,N-dimethylacetamide hydrochloride inhibits the reaction [[MBP protein co-treated with the compound] results in increased positive regulation of T cell extravasation], in Spinal Cord (PMID 15159442)
- [myelin oligodendrocyte glycoprotein (35-55) co-treated with Pertussis Toxin co-treated with the compound] results in increased positive regulation of T-helper 1 cell activation, in Spleen (PMID 38823456)
- Quercetin inhibits the reaction [[myelin oligodendrocyte glycoprotein (35-55) co-treated with Pertussis Toxin co-treated with the compound] results in increased positive regulation of T-helper 1 cell activation], in Spleen (PMID 38823456)
- the compound affects regulation of lymphatic vessel size, in Foot (PMID 31400342)
- Organoselenium Compounds inhibits the reaction [the compound affects regulation of lymphatic vessel size], in Foot (PMID 31400342)
- Diclofenac inhibits the reaction [the compound results in increased response to heat], in Hindlimb, Foot (PMID 31926916)
- the compound results in increased response to heat, in Hindlimb, Foot (PMID 31926916)
- m-trifluoromethyl-diphenyl diselenide inhibits the reaction [the compound results in increased response to heat], in Hindlimb, Foot (PMID 31926916)
- the compound results in increased response to mechanical stimulus, in Foot (PMID 31400342)
- Organoselenium Compounds inhibits the reaction [the compound results in increased response to mechanical stimulus], in Foot (PMID 31400342)
- the compound results in increased sensory perception of pain, in Foot (PMID 34896366)
- Meloxicam inhibits the reaction [the compound results in increased sensory perception of pain], in Foot (PMID 34896366)
- MTDZ compound inhibits the reaction [the compound results in increased sensory perception of pain], in Foot (PMID 34896366)
- cyanidin inhibits the reaction [[IL17A protein co-treated with the compound] results in increased wound healing, spreading of cells], in Synoviocytes, Cells, Cultured (PMID 32044269)
- [IL17A protein co-treated with the compound] results in increased wound healing, spreading of cells, in Synoviocytes, Cells, Cultured (PMID 32044269)
- NSC 74859 inhibits the reaction [[IL17A protein co-treated with the compound] results in increased wound healing, spreading of cells], in Synoviocytes, Cells, Cultured (PMID 32044269)

Compound: Freund's Adjuvant (MeSH D005620)
